Curated chemical-gene interactions, Comparative Toxicogenomics Database (part 4 of 6)
Organism: Mus musculus

- Hrc, Hsf5, Hspa1a, Htr2a, Hvcn1, Hydin, Icam5, Igdcc4, Igfals, Igfbpl1, Igflr1, Igfn1, Igsf3, Igsf5, Ikzf3, Il12rb2, Il16, Il1rap, Il4ra, Ildr2, Insc, Insm2, Ints1, Isoc2a, Itga5, Itgb5, Jag2, Jakmip3, Jmjd6, Kansl1, Kbtbd4, Kcnb2, Kcnc1, Kcng3, Kcnh2, Kcnh3, Kcnj6, Kcnmb4, Kcnmb4os1, Kcnt1, Kif13b, Klhdc7a, Klhl29, Klhl38, Klk9, Kmt2a, Krt79, Krtdap, Ky, Lag3, Lamp2, Laptm5, Lgals3, Lgr6, Limk1, Loxl3, Lpar3, Lpcat4, Lratd1, Lrba, Lrit3, Lrp1, Lrrc14, Lrrc4b, Lrrn2, Ltb4r2, Ltbp1, Macf1, Mag, Magi1, Magix, Mak, Man2b1, Map10, Map1b, Map3k10, Map4k2, Map7d1, Marf1, Mast1, Mavs, Mblac1, Mcrip2, Med23, Mef2c, Megf8, Mei1, Meis2, Met, Mex3b, Mfrp, Mib2, Mief1, Mip, Mmp17, Mnt, Mpig6b, Mpo, Mpp2, Msi1, Mustn1, Mxra7, Myf5, Myh14, Myo16, Myo18b, Myo7a, Myom2, Myom3, Mypn, N4bp1, Naa11, Nacad, Nacc1, Ndrg1, Ndufs1, Nectin1, Nell1, Neurl1a, Neurl4, Neurod2, Nfe2, Nfic, Ngef, Nipsnap3a, Nkain1, Nlgn2, Nlrx1, Nod1, Nod2, Notch3, Nova2, Npcd, Npepl1, Npepps, Npr2, Nr2e3, Nrn1, Nrtn, Nrxn3, Nt5c2, Ntn3, Nuak2, Nup50, Nyx, Obscn, Ocel1, Olfml2b, Onecut3, Oplah (PMID 33297965)
- Or13j1, Or8s5, Osbp2, Otof, P2rx2, P2ry14, Panx2, Paqr8, Pax9, Pcdha1, Pcdhb14, Pcdhga2, Pcdhga5, Pcdhga6, Pcnx2, Pdcd11, Pde4a, Pde8b, Pdgfrb, Pdk4, Pdpk1, Pear1, Peg13, Pex5l, Pfkfb2, Phactr1, Phc2, Phf2, Phf21b, Phlda3, Phldb3, Phospho1, Phrf1, Pidd1, Piezo1, Pik3cd, Pik3r1, Pin1rt1, Pip4k2b, Pip5k1c, Pitpnc1, Pkd1, Pkn1, Plch2, Plekhd1, Plekhh3, Plppr3, Plppr4, Plxnb1, Pml, Pnma1, Podnl1, Pofut2, Polb, Polg, Polr3d, Pou2f2, Ppara, Ppard, Ppm1l, Ppp1r15a, Prlhr, Proser1, Prpf19, Prr29, Prss48, Prune2, Prx, Psd, Psen1, Pstpip2, Ptch1, Ptchd3, Ptk7, Ptov1, Ptpn21, Ptprk, Ptprm, Pxn, Rab1b, Rab3gap2, Rab4a, Rab5if, Rab8a, Rapgef4, Rara, Rasal1, Rasip1, Rassf8, Rbakdn, Rbm4, Rcbtb1, Reep6, Repin1, Retreg1, Rgl3, Rgs14, Ribc2, Rimbp2, Rims1, Rin2, Rinl, Rita1, Rmst, Rnf144b, Rnf157, Rnf186, Rnf187, Rnf208, Rnf25, Rnf43, Rnpepl1, Robo4, Rpl22, Rpl3, Rpl3l, Rps6ka4, Rps6kl1, Rreb1, Rtn4r, Runx2, Samd4, Sarm1, Sart1, Sbf1, Scd2, Scnn1a, Scrt1, Scube3, Sdhaf2, Sema3a, Sema4c, Sema4g, Sema7a, Serpina10, Sertad3, Setd4, Sfrp1, Sh2d3c, Sh3pxd2a, Sh3tc1, Shank2, Shc1, Shcbp1l, Shisal1, Shroom1, Sipa1, Sipa1l3, Sla2, Slc13a2 (PMID 33297965)
- Slc22a7, Slc25a29, Slc26a10, Slc27a3, Slc31a1, Slc38a3, Slc41a3, Slc43a2, Slc44a2, Slc46a1, Slc4a5, Slc8a3, Smarcd1, Smim38, Smpd1, Snx20, Socs1, Sod3, Sorl1, Sost, Sox7, Sox8, Sox9, Spag6, Spanxn4, Spata6l, Spatc1, Speg, Sphk2, Spmap2l, Sppl2c, Sptb, Srd5a2, Srms, Sstr3, St3gal2, St6galnac4, Stap2, Stc2, Stim2, Stimate, Stk40, Ston1, Ston2, Stpg4, Stx16, Sult2b1, Sv2c, Syngr1, Synpo, Syt12, Tbx2, Tbx21, Tbxa2r, Tceanc2, Tctn1, Tdrd1, Telo2, Terf2ip, Tfap2c, Tgfb1, Tgm3, Thsd7b, Thtpa, Thy1, Tirap, Tmem132d, Tmem158, Tmem184a, Tmem191, Tmem233, Tmem252, Tmem44, Tmem63b, Tmem86a, Tmem88, Tmem8b, Tmt1a, Tmub1, Tnc, Tnfaip8l1, Tnfrsf19, Tnp2, Tomm40l, Tonsl, Tpr, Tpra1, Tpsb2, Tpsg1, Trak1, Trim2, Trim63, Trim72, Trim9, Tyw2, Trmt9b, Tsc1, Tsc22d1, Tshz2, Ttbk1, Ttc28, Ttc34, Ttll6, Ttll9, Ttn, Tub, Tut7, Tyro3, U2af1l4, Ubap1l, Ube2m, Unc13b, Unc13c, Unc13d, Unc5a, Unc80, Unc93b1, Urad, Usp49, Vangl2, Vash2, Vasn, Vgll4, Vps72, Vwa1, Vwa3a, Vwc2l, Vwf, Wdr46, Wdr95, Wfdc1, Wif1, Wipf2, Wnk2, Wnt2, Wnt5a, Wrn, Wscd2, Zbtb22, Zbtb44, Zbtb45, Zbtb7a, Zbtb7b, Zbtb7c, Zfhx3, Zfp142, Zfp219, Zfp263, Zfp276, Zfp335 (PMID 33297965)
- Zfp385a, Zfp446, Zfp592, Zfp653, Zfp697, Zfp707, Zfp710, Zfp783, Zfp865, Zfpm1, Zfyve1, Znhit1, Znrf4, Zrsr2-ps1, Zscan10, Zscan12 (PMID 33297965)

The compound results in increased methylation of exon:
- Abhd16b, Ablim3, Acap1, Ace, Ache, Adam8, Adamts20, Adamts4, Adamtsl2, Ado, Adora1, Adra1b, Adra1d, Adra2b, Agt, Aire, Akap5, Akt1s1, Alpk3, Amigo3, Ankef1, Ankrd11, Ankrd24, Ankrd33b, Ano7, Anp32a, Aox2, Apeh, Aplp2, Apobec3, Aqp2, Arap1, Arap3, Arhgap30, Arhgap4, Arhgef10, Arhgef10l, Arhgef15, Arhgef4, Arhgef40, Arid1a, Arl10, Arl14, Arsi, Art1, Artn, Arv1, Ascc2, Asic1, Asic2, Atg7, Atosb, Atp8a1, Atxn7l1, Atxn7l2, B3galt5, B3gat1, B3gnt8, Baiap2l2, Barx1, Bcam, Bcl2, Bcl2l15, Bmp2k, Bmpr1b, Bnip5, Bpi, Bpifb4, Brinp2, Bsnd, Bspry, Btrc, C5ar2, Cacna2d2, Cacnb1, Caly, Camkk2, Camsap3, Camta2, Card14, Cars1, Casc3, Castor1, Catsper4, Catsperd, Ccdc102a, Ccdc13, Ccdc160, Ccdc162, Ccdc61, Ccdc63, Ccdc85a, Ccdc88b, Ccdc9, Cd274, Cdc14b, Cdc42ep1, Cdc6, Cdh13, Cdhr3, Cdpf1, Cecr2, Celf6, Celsr2, Cer1, Ces4a, Cfap74, Cfd, Chd2, Chn1, Chrna10, Chst3, Chst5, Clec3b, Clic6, Clnk, Clpb, Cntn1, Coa8, Col19a1, Col1a1, Col5a1, Col9a1, Commd5, Coro1b, Cpn2, Cpne4, Crb2, Crybg2, Csf2ra, Cyba, Cygb, Cyp17a1, Cyp4f14, Cyren, Daam2, Dact2, Dact3, Ddit4, Def6, Dennd2a, Dennd4b, Dennd5b, Dgkg, Dhcr24, Dhrs7c, Dio1, Dis3l, Disp3, Dkk3 (PMID 33297965)
- Dlg3, Dlgap1, Dnah11, Dnajc22, Doc2b, Dock6, Dppa3, Drd3, Drd5, Dsp, Dusp11, Dvl2, Dzip1, E2f2, Ech1, Edar, Edaradd, Egln1, Eif2a, Elane, Eml1, Emp3, Epm2aip1, Eps8l1, Erlin1, Ermap, Erp27, Esrrb, Ethe1, Eva1a, Evpl, Evx1, Exoc8, Eya2, F2, Faim2, Fam135b, Fam13b, Fam161b, Sack1a, Fat2, Fbp2, Fbrsl1, Fbxo31, Fcna, Fcrl5, Fhip2a, Fhod3, Fis1, Flnc, Fndc7, Fnip1, Folr1, Foxc2, Foxo4, Foxp3, Frmd4b, Frmpd3, Ftcd, Fut4, Fzd8, Galnt17, Galntl6, Gata3, Gbx1, Gcnt2, Gdf10, Gfm2, Gfod2, Gfy, Ggnbp1, Gja4, Gng7, Gnpda1, Gpatch2, Gpatch3, Gpr135, Gpr162, Grid2ip, Gse1, Gtpbp3, Gtpbp8, Gucy2e, H19, Hcfc1, Hepacam, Herpud1, Hjv, Hmgcl, Hnrnpul1, Hoxb13, Hoxb8, Hpcal4, Hps6, Hs3st5, Hspb7, Htra3, Htra4, Hyal1, Hyou1, Igf2r, Il34, Drc10, Irf1, Irf2bp1, Irgq, Irs2, Itga11, Itga2b, Itih4, Itpkb, Kansl3, Kcnc4, Kcne3, Kcnh4, Kcnk15, Kcnq4, Kcns2, Kctd6, Kif12, Kif17, Kif19a, Kifc2, Kifc3, Kirrel3, Klb, Klf4, Klhdc7b, Kmt2d, Kremen2, Krt23, Krt27, Krt73, Krtap17-1, L3mbtl1, Ldhd, Lemd2, Lhx2, Lhx5, Limch1, Lingo3, Lkaaear1, Loxl1, Lrrc32, Lrrc45, Lrrc66, Lrrc74b, Lrrc8d, Lrrn3, Lrrtm3 (PMID 33297965)
- Lsm10, Lsm7, Ltbp3, Ltk, Lvrn, Lyzl4, Lzts3, Mab21l2, Mael, Mansc4, Map1s, Map3k1, Map3k6, Map6, Map9, Mapk15, Mapkapk3, Mast3, Mau2, Mdga1, Megf10, Mfsd6l, Mgme1, Micall1, Mief2, Mir100hg, Misp, Mlxipl, Morn3, Mospd4, Mpz, Msantd3, Msl3l2, Mslnl, Mtmr11, Mtmr4, Mtnr1a, Mtrr, Mttp, Mtus2, Mxra8, Mydgf, Myh7b, Myo15a, Myo1c, Myo3b, Myorg, Myt1, Mzf1, Nav2, Ndufa13, Ndufb9, Ndufs7, Neurl1b, Nfatc4, Nfix, Nfkb1, Nfkbil1, Ngdn, Niban3, Nkd1, Nlgn3, Noxa1, Nphp4, Nphs1, Nphs1os, Npr1, Nr4a2, Nrxn1, Nrxn2, Nsmce1, Ntpcr, Nwd1, Nxnl1, Odad4, Oprd1, Otog, Otop2, Oxa1l, P2rx7, Pabpc1l, Pabpn1, Paqr3, Paqr6, Pax3, Pcdh12, Pcdhac1, Pcdhga10, Pcdhga11, Pcdhga8, Pcdhgb6, Pcdhgc5, Pdcd1lg2, Pde4dip, Pdp2, Pdzd2, Pdzd7, Pex6, Pigr, Pigx, Pkdrej, Pla2g1b, Pla2g2f, Pla2r1, Plagl1, Plcb3, Plk3, Plod3, Plxnb2, Pou4f1, Ppp2r2c, Prkaa1, Prom2, Prr36, Prss36, Prss56, Pstpip1, Pth2, Ptms, Ptpn14, Ptprb, Ptprn2, Qsox1, Rab11fip1, Rab11fip3, Rag1, Rapgefl1, Rasgrp2, Rasl10b, Rbbp8nl, Rbm14, Rbm15b, Rbp3, Rbpjl, Rcn3, Rdh11, Rgp1, Rgs3, Rhcg, Rin1, Ripor1, Rnf112, Rnf182, Rorb, Rp1l1, Rpgrip1, Rps4l, Rtkn, Runx3, Sall3 (PMID 33297965)
- Sapcd2, Sbno2, Sc5d, Scarf2, Scn11a, Scn5a, Scn8a, Sectm1b, Sema5a, Sema5b, Sema6b, Septin5, Serpinc1, Serpine1, Serpinf1, Serpinf2, Sfrp4, Sgsm1, Sh3bp2, Sh3glb1, Shank1, Shd, She, Shisa8, Shmt2, Shroom3, Sirt2, Sit1, Slamf8, Slc12a3, Slc17a7, Slc18a3, Slc20a2, Slc25a1, Slc25a34, Slc2a6, Slc39a3, Slc39a4, Slc44a4, Slc4a1, Slc5a3, Slc6a14, Slc6a17, Slc6a9, Smarca5-ps, Smpd3, Snd1, Snx11, Snx21, Sox13, Spag1, Sparc, Spata2, Spatc1l, Spem2, Spry2, Sptbn4, Spty2d1, Srcap, Srrm3, Ssbp4, Ssc5d, Sspo, St6galnac6, St8sia3, Stac3, Stmn4, Stpg1, Stxbp5l, Syt11, Syt7, T, Tamalin, Tas1r1, Tbc1d2b, Tbkbp1, Tbr1, Tceal9, Tcerg1l, Tcfl5, Tctn2, Tdrd6, Tekt4, Tenm4, Tgfbr3l, Tha1, Tifab, Tle2, Tlnrd1, Tm6sf1, Tmem100, Tmem114, Tmem119, Tmem140, Tmem150c, Tmem154, Tmem163, Tmem198, Tmem200b, Tmem255b, Tmem259, Tmem53, Tmem54, Tmprss9, Tnrc6c, Tns3, Tnxb, Togaram1, Togaram2, Tor2a, Tpbgl, Tpcn2, Tradd, Trap1a, Trim10, Trim17, Trim45, Trim46, Triobp, Tsku, Tspan14, Tssk6, Ttll1, Tuba8, Tulp1, Uba7, Ubqln4, Uncx, Uroc1, Usp18, Vapb, Vav2, Vill, Vps37c, Vwa5b2, Wdr81, Wnt10a, Wnt9a, Wnt9b, Wt1, Ybx2, Yrdc, Zbtb4, Zbtb9, Zfp362, Zfp365, Zfp366, Zfp385b, Zfp575, Zfp579 (PMID 33297965)
- Zfp628, Zfp941, Zfr2, Zkscan16, Zmiz1, Zmynd15, Zpbp2, Zswim3, Zswim9 (PMID 33297965)

The compound results in decreased methylation of promoter:
- Abca4, Abcb8, Abcc5, Ache, Acp5, Adcy7, Aifm2, Ano2, Apob, Arcn1, Arfip2, Arhgap24, Armc5, Arsg, Asl, Atp2a3, B3galt4, B3gnt7, Bmp4, Bmp8b, Boll, C1qtnf1, C1qtnf3, C4a, Calcoco2, Camkk2, Camsap2, Ca10, Catsperz, Cavin3, Ccdc106, Ccdc186, Ccdc27, Cd2bp2, Chad, Chmp2a, Chst13, Cilk1, Ckb, Clcn7, Clcnka, Cnpy3, Cntfr, Coro1a, Crygb, Cul5, Cul7, Cul9, D1Pas1, Ddx28, Disp2, Dmrtb1, Dnaaf1, Dnajc5g, Drgx, Drp2, Dusp14, Eef1akmt2, Eif4g3, Elf4, Engase, Ephb3, Esrrg, Exo1, Exoc1l, Exoc3l, Fastk, Fndc8, G6bos, Gad1, Gjb1, Gkn1, Glb1l3, Gna13, Gnasas1, Gpn1, Gps2, Grb10, Grin3b, Gzma, Hmgn2, Hoxa4, Hpca, Hsdl1, Htr7, Igf2bp3, Igflr1, Il3, Inpp5j, Itm2b, Kcnab2, Kcne1, Kcnq1, Kcns3, Kctd5, Klhl22, Kpna2, Krt35, Large2, Lep, Lrrc4, Lrrtm2, Lsm7, Ltb, Ltbp1, Maneal, Meis2, Mir219a-2, Mir219b, Mir3102, Mir5046, Mir671, Mir6906, Mir6921, Mir6973a, Mir7115, Mir7660, Mir8099-1, Mmp25, Mrtfa, Naa11, Net1, Neurl1a, Neurl2, Nfia, Nfkbia, Niban3, Nlrx1, Nmu, Noc3l, Nol4l, Npr3, Nsg1, Ntan1, Nyap1, Otop3, Oxct1, P2ry14, Pde4a, Pebp1, Pfas, Phactr1, Pkp4, Pmp22, Pnliprp2, Pou3f1, Pou5f1, Ppa2, Ppp1r1b, Pramel1 (PMID 33297965)
- Psd, Pth1r, Ptov1, Ptpn20, Ptprb, Rab1b, Rabgap1, Rbm12b1, Rdh1, Rdh9, Reln, Rhbdl3, Rinl, Rpl22, Rps6ka5, Rps6kl1, Rpusd3, Rusc1, Scn5a, Scube1, Selenoh, Sh3rf1, Shox2, Slc17a3, Slc29a1, Slc35e3, Slc45a1, Sppl2b, Srrm2, Srrm4, Taar6, Tafa3, Tagap, Tagln, Tapbp, Tapbpl, Tasor, Tcf19, Tec, Tekt2, Tex101, Tfap2a, Tmem163, Tmprss2, Tomm34, Topaz1, Trank1, Trappc6a, Troap, Trp53rkb, Ttn, Ttpa, Tulp1, Upk1a, Usp5, Wbp1l, Wfdc15a, Xkr8, Zfp335, Zfp874b (PMID 33297965)

The compound results in increased methylation of promoter:
- Abca13, Abtb3, Actn1, Adamts4, Akap12, Ampd3, Angel1, Ankrd13b, Arap1, Arhgap45, B4galt5, Bak1, Bcat2, Bcor, C1ql3, Camta1, Carnmt1, Casq2, Ccdc110, Ccdc14, Cd2, Cep295nl, Chpf, Chrm2, Clec14a, Crb3, Csk, Csrp3, Cyp26a1, Dmrtc2, Dnajb5, Dpp9, Dxo, Echdc3, Ehbp1l1, Elf5, Epor, Fam110a, Fam167b, Fam53b, Fastkd3, Fbxl17, Flrt2, Foxe1, Ftx, Fut1, Fxn, Gab1, Gata5, Gatm, Gdf2, Gem, Gfi1, Ghsr, Gja3, Gnaz, Gnb4, Gne, Gprin2, Grik5, Gtf2e2, Hoxd12, Htra3, Igf2bp1, Irf4, Katna1, Kcne3, Kcns2, Klc2, Klhl23, Lin28b, Ltk, Mael, Magea8, Map3k6, Mapk14, Matk, Matn1, Mbd4, Mbnl3, Mcmdc2, Mdm2, Mgp, Mir124a-1hg, Mir1928, Mir3100, Mir6913, Mir7235, Mlkl, Myl10, Nav2, Nbl1, Nfatc3, Nr2f6, Nsd1, Nudt6, Or10a49, P3h3, Padi2, Padi3, Pafah2, Pax6, Pde8b, Pdzk1, Pex1, Phactr2, Pir, Plagl1, Plec, Podn, Ppp1r13b, Prph, Psma8, Ptgr1, Pth2, Ptpn22, Rab10os, Rab23, Rac3, Rela, Ribc2, Rilpl1, Rp9, Rrp12, Samd11, Septin9, Sft2d3, Sgk1, Sharpin, Shc2, Shc4, Shroom3, Slc16a6, Slc25a31, Slc26a8, Slc37a3, Slc38a3, Slc51b, Slc66a2, Slfn2, Smpd3, Smpd5, Snora36b, Stab1, Stip1, Tacc2, Tcf7, Terb1, Tmem154, Tmem52 (PMID 33297965)
- Tmem54, Trim66, Trim75, Utrn, Vrtn, Vsig8, Zbtb48, Zfp217, Zfp27, Zfp7, Zrsr2-ps1 (PMID 33297965)

The compound affects the methylation of exon:
- Aatk, Abtb3, Acan, Adam33, Anks1b, Ap3m2, Apc2, Arhgap23, Arhgap45, Arhgef17, B3gnt9, Batf2, Bloc1s3, Bsn, Cacna1g, Casz1, Cdh22, Chpf, Chpf2, Cimap1a, Col11a2, Cpne5, Csk, Csmd2, Cuedc1, Cxcl12, Cyp26c1, Ddx54, Dido1, Dlgap3, Dnah2, Dok3, Dusp8, Ecel1, Egln2, Endou, Eng, Ercc2, Sack1g, Fasn, Fignl2, Foxf1, Foxs1, Fscn1, Galnt2, Gata4, Gpr157, Hcn4, Ifnlr1, Ifrd2, Il17d, Itgb4, Jph2, Jph3, Jph4, Kcnb1, Kcng1, Kcng4, Kcnj11, Kcnk4, Kcnq1ot1, Kif21b, Kif26a, Klc2, Klc3, Krt75, Lipe, Lrfn4, Lyl1, Maml1, Mef2d, Meioc, Midn, Mkrn3, Mn1, Mylk2, Myoz1, Ncor2, Nfatc2, Nhsl3, Nipal3, Nnat, Nwd2, Papolb, Patz1, Pcdh8, Pcdhb2, Pcdhgb4, Peg12, Pik3r2, Plec, Pofut4, Popdc2, Ppfia3, Prdm16, Prob1, Radil, Rasa3, Rbmxl2, Rhpn1, Ripply3, Rtn1, Rtn2, Rusc2, Samd11, Scart1, Scx, Sema6c, Shank3, Sin3b, Skap1, Slc10a4, Sptbn2, Srarp, Srebf1, Srrm4, Sstr5, Tenm3, Tgm6, Th, Tnfaip8l2, Tnn, Trp53i13, Urgcp, Usp21, Vstm2l, Vsx2, Whrn, Xirp1, Zc3h12d, Zfp217, Zfp316, Zfta (PMID 33297965)

The compound results in decreased expression of protein:
- Cat, Cyp11a1, Cyp17a1, Gpx4, Hmox1, Hsd17b3, Hsd3b1, Nfe2l2, Sod1, Star (PMID 36541330)
- Slc5a5, Tg, Tpo, Tshr (PMID 37487893)
- Abcg5, Npc1l1 (PMID 39298647)
- Fshb, Lhb (PMID 32742594)
- Ar (PMID 31201878)
- Esr1 (PMID 29526645)

The compound affects the methylation of promoter:
- Adam33, Ap1g2, Ap1s3, Arpc5, Cacna1g, Dmtn, Fam181a, Gas2l2, Gjd3, Gnas, Meg3, Mir6991, Misp, Ntn3, Oxct2b, Pvr, Rcor2, Shank2, Shank3, Usp21 (PMID 33297965)

The compound results in increased expression of protein:
- Ccl2, Mmp2 (PMID 28903498)
- Dnmt3a, Dnmt3b (PMID 31532523)
- Got1, Gpt (PMID 38588857)
- Lpl, Plin1 (PMID 38388800)
- Cartpt (PMID 37675141)
- Il18 (PMID 38908815)
- Ins1 (PMID 35457000)
- Keap1 (PMID 36541330)
- Pgr (PMID 29526645)

The compound results in decreased methylation of gene:
- Apoa4, Cidec, Esrrb, Gpihbp1, Hapln4, Mlxipl, Mtcl2, Nr1d2, Rps6kb2, Thra (PMID 31683443)

The compound results in increased methylation of gene:
- Abca6, Acsl4, Cel, Ces3a, Ffar1, Ppard, Sgms2 (PMID 31683443)

The compound results in increased secretion of protein:
- Il17a, Il22 (PMID 32911021)
- Lep (PMID 25111128)

The compound results in decreased expression of protein modified form:
- Akt1, Gsk3b (PMID 32750123)

The compound results in increased activity of protein:
- Cat (PMID 35561261)
- Pparg (PMID 27273607)

The compound affects the expression of protein:
- Esr1 (PMID 39298647)
- Mki67 (PMID 29526645)

The compound results in decreased activity of protein:
- Cat (PMID 29199064)

The compound affects the phosphorylation of protein:
- Pln (PMID 31685870)

Interactions in context:
- [the compound co-treated with Tretinoin] results in decreased expression of AATK mRNA (PMID 30951980)
- [the compound co-treated with LIF protein] results in decreased expression of ABCA1 mRNA (PMID 30951980)
- [the compound co-treated with Tretinoin] results in decreased expression of ABHD17A mRNA (PMID 30951980)
- [the compound co-treated with Tretinoin] results in decreased expression of ACTG2 mRNA (PMID 30951980)
- [the compound co-treated with Tretinoin] results in decreased expression of ADAMTS1 mRNA (PMID 30951980)
- [the compound co-treated with Tretinoin] results in decreased expression of ADGRG6 mRNA (PMID 30951980)
- 4-(6-bromo-1,3-benzodioxol-5-yl)-3a,4,5,9b-3H-cyclopenta(c)quinoline inhibits the reaction [the compound results in increased expression of AGRP mRNA] (PMID 35569583)
- [the compound co-treated with LIF protein] results in decreased expression of AHNAK mRNA (PMID 30951980)
- [the compound co-treated with Tretinoin] results in decreased expression of AHNAK mRNA (PMID 30951980)
- [the compound co-treated with Tretinoin] results in decreased expression of ANGPTL4 mRNA (PMID 30951980)
- [the compound co-treated with Tretinoin] results in decreased expression of ANXA1 mRNA (PMID 30951980)
- [Dietary Fats co-treated with the compound] affects the expression of APOC3 mRNA (PMID 27241191)
- [the compound co-treated with LIF protein] results in decreased expression of AQP3 mRNA (PMID 30951980)
- [the compound co-treated with Tretinoin] results in decreased expression of ARAP1 mRNA (PMID 30951980)
- [the compound co-treated with Tretinoin] results in decreased expression of ARHGEF5 mRNA (PMID 30951980)
- [the compound co-treated with Tretinoin] results in decreased expression of ATF3 mRNA (PMID 30951980)
- [the compound co-treated with Tretinoin] results in decreased expression of ATP5MC1 mRNA (PMID 30951980)
- [the compound co-treated with Tretinoin] results in decreased expression of ATP5MC2 mRNA (PMID 30951980)
- [the compound co-treated with Tretinoin] results in decreased expression of ATP6V0C mRNA (PMID 30951980)
- [the compound co-treated with Tretinoin] results in decreased expression of BCL3 mRNA (PMID 30951980)
- [the compound co-treated with Tretinoin] results in decreased expression of BGN mRNA (PMID 30951980)
- [the compound co-treated with Tretinoin] results in decreased expression of BMP3 mRNA (PMID 30951980)
- [the compound co-treated with Tretinoin] results in decreased expression of BMP4 mRNA (PMID 30951980)
- [the compound co-treated with Tretinoin] results in decreased expression of C1QTNF7 mRNA (PMID 30951980)
- [the compound co-treated with LIF protein] results in increased expression of C1RL mRNA (PMID 30951980)
- [the compound co-treated with Tretinoin] results in decreased expression of CAPN6 mRNA (PMID 30951980)
- [the compound co-treated with Tretinoin] results in decreased expression of CARD19 mRNA (PMID 30951980)
- [the compound co-treated with Tretinoin] results in decreased expression of CCDC38 mRNA (PMID 30951980)
- [the compound co-treated with Tretinoin] results in decreased expression of CCDC80 mRNA (PMID 30951980)
- [the compound co-treated with Tretinoin] results in decreased expression of CCN1 mRNA (PMID 30951980)
- [the compound co-treated with Tretinoin] results in decreased expression of CCN2 mRNA (PMID 30951980)
- [the compound co-treated with Tretinoin] results in decreased expression of CCN4 mRNA (PMID 30951980)
- [the compound co-treated with Tretinoin] results in decreased expression of CD44 mRNA (PMID 30951980)
- [the compound co-treated with Tretinoin] results in decreased expression of CD55 mRNA (PMID 30951980)
- [the compound co-treated with Tretinoin] results in decreased expression of CDCP1 mRNA (PMID 30951980)
- [the compound co-treated with Tretinoin] results in decreased expression of CDH1 mRNA (PMID 30951980)
- [the compound co-treated with Tretinoin] results in decreased expression of CDH3 mRNA (PMID 30951980)
- [the compound co-treated with Tretinoin] results in decreased expression of CDKN2D mRNA (PMID 30951980)
- [the compound co-treated with 1-Methyl-3-isobutylxanthine co-treated with INS protein] results in increased expression of CEBPA mRNA (PMID 27273607)
- [the compound co-treated with Dexamethasone co-treated with 1-Methyl-3-isobutylxanthine co-treated with INS1 protein] affects the expression of CEBPA protein (PMID 32220626)
- [the compound co-treated with Tretinoin] results in decreased expression of CEROX1 mRNA (PMID 30951980)
- [the compound co-treated with LIF protein] results in increased expression of CERS1 mRNA (PMID 30951980)
- [the compound co-treated with Tretinoin] results in decreased expression of CERS1 mRNA (PMID 30951980)
- [the compound co-treated with 1-Methyl-3-isobutylxanthine co-treated with INS protein] results in increased expression of CFD mRNA (PMID 27273607)
- [the compound co-treated with Tretinoin] results in decreased expression of CHL1 mRNA (PMID 30951980)
- [the compound co-treated with Tretinoin] results in decreased expression of CHST14 mRNA (PMID 30951980)
- [the compound co-treated with Tretinoin] results in decreased expression of CLDN4 mRNA (PMID 30951980)
- [the compound co-treated with Tretinoin] results in decreased expression of CLDN6 mRNA (PMID 30951980)
- [the compound co-treated with Tretinoin] results in decreased expression of CLU mRNA (PMID 30951980)
- [the compound co-treated with Tretinoin] results in decreased expression of CMTM7 mRNA (PMID 30951980)
- [the compound co-treated with Tretinoin] results in decreased expression of COL12A1 mRNA (PMID 30951980)
- [the compound co-treated with Tretinoin] results in decreased expression of COL1A1 mRNA (PMID 30951980)
- [the compound co-treated with Tretinoin] results in decreased expression of COL2A1 mRNA (PMID 30951980)
- [the compound co-treated with Tretinoin] results in decreased expression of COL3A1 mRNA (PMID 30951980)
- [the compound co-treated with Tretinoin] results in decreased expression of COL5A1 mRNA (PMID 30951980)
- [the compound co-treated with Tretinoin] results in decreased expression of COL6A3 mRNA (PMID 30951980)
- [the compound co-treated with Tretinoin] results in decreased expression of COL6A6 mRNA (PMID 30951980)
- [the compound co-treated with Tretinoin] results in decreased expression of COL8A1 mRNA (PMID 30951980)
- [the compound co-treated with Tretinoin] results in decreased expression of COX8A mRNA (PMID 30951980)
- [the compound co-treated with Tretinoin] results in decreased expression of CRISPLD2 mRNA (PMID 30951980)
- [the compound co-treated with Tretinoin] results in decreased expression of CTXN1 mRNA (PMID 30951980)
- [the compound co-treated with LIF protein] results in decreased expression of CUBN mRNA (PMID 30951980)
- [the compound co-treated with Tretinoin] results in decreased expression of CYBA mRNA (PMID 30951980)
- [the compound co-treated with Tretinoin] results in decreased expression of CYP1B1 mRNA (PMID 30951980)
- [the compound co-treated with Tretinoin] results in decreased expression of CYP4F16 mRNA (PMID 30951980)
- [the compound co-treated with Tretinoin] results in decreased expression of DAB2 mRNA (PMID 30951980)
- [the compound co-treated with Tretinoin] results in decreased expression of DAD1 mRNA (PMID 30951980)
- [the compound co-treated with Tretinoin] results in decreased expression of DAZL mRNA (PMID 30951980)
- [the compound co-treated with Tretinoin] results in decreased expression of DCN mRNA (PMID 30951980)
- [the compound co-treated with Tretinoin] results in decreased expression of DCXR mRNA (PMID 30951980)
- [the compound co-treated with Tretinoin] results in decreased expression of DDR2 mRNA (PMID 30951980)
- [the compound co-treated with LIF protein] results in decreased expression of DDX60 mRNA (PMID 30951980)
- [the compound co-treated with Tretinoin] results in decreased expression of DMRTC1C2 mRNA (PMID 30951980)
- [the compound co-treated with LIF protein] results in decreased expression of DNAH8 mRNA (PMID 30951980)
- [the compound co-treated with Tretinoin] results in decreased expression of DPH1 mRNA (PMID 30951980)
- [the compound co-treated with Tretinoin] results in decreased expression of DPM3 mRNA (PMID 30951980)
- [the compound co-treated with Tretinoin] results in decreased expression of DPPA5A mRNA (PMID 30951980)
- [the compound co-treated with Tretinoin] results in decreased expression of DSCAML1 mRNA (PMID 30951980)
- [the compound co-treated with Tretinoin] results in decreased expression of DSG2 mRNA (PMID 30951980)
- [the compound co-treated with LIF protein] results in decreased expression of DST mRNA (PMID 30951980)
- [the compound co-treated with Tretinoin] results in increased expression of DUXBL1 mRNA (PMID 30951980)
- [the compound co-treated with Tretinoin] results in decreased expression of ECEL1 mRNA (PMID 30951980)
- [the compound co-treated with Tretinoin] results in decreased expression of EGR1 mRNA (PMID 30951980)
- [the compound co-treated with LIF protein] results in increased expression of EIF3J1 mRNA (PMID 30951980)
- [the compound co-treated with Tretinoin] results in increased expression of EIF3J1 mRNA (PMID 30951980)
- [the compound co-treated with Tretinoin] results in decreased expression of EMILIN1 mRNA (PMID 30951980)
- [the compound co-treated with Tretinoin] results in decreased expression of EMP1 mRNA (PMID 30951980)
- [the compound co-treated with Tretinoin] results in decreased expression of ENPP1 mRNA (PMID 30951980)
- [the compound co-treated with Tretinoin] results in decreased expression of EPAS1 mRNA (PMID 30951980)
- [the compound co-treated with Tretinoin] results in decreased expression of EPCAM mRNA (PMID 30951980)
- [the compound co-treated with LIF protein] results in decreased expression of EPPK1 mRNA (PMID 30951980)
- ESR2 gene mutant form results in increased susceptibility to the compound (PMID 28903498)
- [the compound co-treated with Tretinoin] results in decreased expression of ETHE1 mRNA (PMID 30951980)
- [the compound co-treated with Tretinoin] results in decreased expression of F11R mRNA (PMID 30951980)
- [the compound co-treated with Tretinoin] results in decreased expression of F3 mRNA (PMID 30951980)
- [the compound co-treated with Tretinoin] results in decreased expression of F8A mRNA (PMID 30951980)
- 2-chloro-5-nitrobenzanilide inhibits the reaction [[the compound co-treated with 1-Methyl-3-isobutylxanthine co-treated with INS protein] results in increased expression of FABP4 mRNA] (PMID 27273607)
- 2-chloro-5-nitrobenzanilide inhibits the reaction [[the compound co-treated with 1-Methyl-3-isobutylxanthine co-treated with INS protein] results in increased expression of FABP4 protein] (PMID 27273607)
- [the compound co-treated with 1-Methyl-3-isobutylxanthine co-treated with INS protein] results in increased expression of FABP4 mRNA (PMID 27273607)
- [the compound co-treated with 1-Methyl-3-isobutylxanthine co-treated with INS protein] results in increased expression of FABP4 protein (PMID 27273607)
- [the compound co-treated with Dexamethasone co-treated with 1-Methyl-3-isobutylxanthine co-treated with INS1 protein] affects the expression of FABP4 protein (PMID 32220626)
- [the compound co-treated with LIF protein] results in decreased expression of FAM177A mRNA (PMID 30951980)
- [the compound co-treated with Tretinoin] results in increased expression of FAM177A mRNA (PMID 30951980)
- [the compound co-treated with Tretinoin] results in decreased expression of FAM177A2 mRNA (PMID 30951980)
- [the compound co-treated with Tretinoin] results in decreased expression of FAM69B mRNA (PMID 30951980)
- [the compound co-treated with Tretinoin] results in decreased expression of FAM89B mRNA (PMID 30951980)
- [the compound co-treated with Tretinoin] results in decreased expression of FBLN5 mRNA (PMID 30951980)
- [the compound co-treated with Tretinoin] results in decreased expression of FBN1 mRNA (PMID 30951980)
- [the compound co-treated with Tretinoin] results in decreased expression of FBN2 mRNA (PMID 30951980)
- [the compound co-treated with Tretinoin] results in increased expression of FBXW17 mRNA (PMID 30951980)
- [the compound co-treated with Tretinoin] results in decreased expression of FHL3 mRNA (PMID 30951980)
- [the compound co-treated with Tretinoin] results in decreased expression of FILIP1L mRNA (PMID 30951980)
- [the compound co-treated with Tretinoin] results in decreased expression of FITM2 mRNA (PMID 30951980)
- [the compound co-treated with Tretinoin] results in decreased expression of FKBP10 mRNA (PMID 30951980)
- [the compound co-treated with Tretinoin] results in decreased expression of FLNC mRNA (PMID 30951980)
- [the compound co-treated with Tretinoin] results in decreased expression of FLT1 mRNA (PMID 30951980)
- [the compound co-treated with Tretinoin] results in decreased expression of FN1 mRNA (PMID 30951980)
- [the compound co-treated with Tretinoin] results in decreased expression of FOXA2 mRNA (PMID 30951980)
- [the compound co-treated with Tretinoin] results in decreased expression of FOXD2 mRNA (PMID 30951980)
- [the compound co-treated with Tretinoin] results in decreased expression of FOXR1 mRNA (PMID 30951980)

Compound: bisphenol S (MeSH C543008)
